2-deoxy-D-ribose 1-phosphate degradation in Staphylococcus epidermidis (strain ATCC 12228 / FDA PCI 1200)

Class: Carbohydrate degradation

Sub-pathway: D-glyceraldehyde 3-phosphate and acetaldehyde from 2-deoxy-alpha-D-ribose 1-phosphate
Step 1 of 2: Phosphopentomutase, gene deoB (SE_1734), UniProt Q8CNH9, EC 5.4.2.7
  2-deoxy-alpha-D-ribose 1-phosphate = 2-deoxy-D-ribose 5-phosphate [RHEA:27658]
  alpha-D-ribose 1-phosphate = D-ribose 5-phosphate [RHEA:18793]
  Cofactors: Mn(2+)
  Location: Cytoplasm
  Function: Isomerase that catalyzes the conversion of deoxy-ribose 1-phosphate (dRib-1-P) and ribose 1-phosphate (Rib-1-P) to deoxy-ribose 5-phosphate (dRib-5-P) and ribose 5-phosphate (Rib-5-P), respectively.
  Evidence for the pathway: by sequence model
Step 2 of 2: Deoxyribose-phosphate aldolase, gene deoC (SE_1736), UniProt Q8CNH7, EC 4.1.2.4
  2-deoxy-D-ribose 5-phosphate = D-glyceraldehyde 3-phosphate + acetaldehyde [RHEA:12821]
  Location: Cytoplasm
  Function: Catalyzes a reversible aldol reaction between acetaldehyde and D-glyceraldehyde 3-phosphate to generate 2-deoxy-D-ribose 5-phosphate.
  Evidence for the pathway: by sequence model
